Complex: Signal peptidase complex
Organism: Canis lupus familiaris
Source: CORUM
Purification: biochemical
Reference: PMID 8632014
Functions: intracellular protein transport; protein targeting; protein transport; protein binding; protein transporter activity; endoplasmic reticulum

Subunits (5):
- SEC11A (SEC11 homolog A, signal peptidase complex subunit): Signal peptidase complex catalytic subunit SEC11A 
- SPCS3 (signal peptidase complex subunit 3): Signal peptidase complex subunit 3 
- SPCS1 (signal peptidase complex subunit 1): Signal peptidase complex subunit 1 
- SPCS2 (signal peptidase complex subunit 2): Signal peptidase complex subunit 2
- SEC11C (SEC11 homolog C, signal peptidase complex subunit): Signal peptidase complex catalytic subunit SEC11C 
